Operon: sibA
Organism: Escherichia coli K-12 MG1655
Source: RegulonDB 14.5
Location: 2153311-2153454, forward strand
Promoter sequences: the transcription start is the capital letter

Genes in order:
1. sibA (b4436): small RNA SibA

Transcription units:
- sibA, from promoter sibAp (sigma70), start 0 from sibA, sequence ctcgcaagaacggagagccgtcgattgacactaagggcggagtgacataatttcaggagtGagggttagggagaggtttcc. Strong evidence, PMID 18710431.
